Reaction: Pinolenyl-coa (MNXM145692) + 1-Acyl-sn-glycero-3-phosphoethanolamine (18:1(11Z)) (MNXM145879) = Phosphatidylethanolamine (18:1(11Z)/18:3(5Z,9Z,12Z)) (MNXM145917) + CoA (MNXM727276)
Not balanced or not checked.
Compounds:
- Pinolenyl-coa (MNXM145692; biggM:pacoa)
- 1-Acyl-sn-glycero-3-phosphoethanolamine (18:1(11Z)) (MNXM145879; biggM:1agpe18111Z)
- Phosphatidylethanolamine (18:1(11Z)/18:3(5Z,9Z,12Z)) (MNXM145917; biggM:pe18111Z1835Z9Z12Z)
- CoA (MNXM727276; chebi:57287), C21H32N7O16P3S, charge -4, SMILES CC(C)(COP(=O)([O-])OP(=O)([O-])OC[C@H]1O[C@@H](N2C=NC3=C2N=CN=C3N)[C@H](O)[C@@H]1OP(=O)([O-])[O-])[C@@H](O)C(=O)NCCC(=O)NCCS

The same reaction in each source database:
- BiGG: Coenzyme A + Phosphatidylethanolamine (18:1(11Z)/18:3(5Z,9Z,12Z)) = 1-Acyl-sn-glycero-3-phosphoethanolamine (18:1(11Z)) + Pinolenyl-coa
- ModelSEED: 1-Acyl-sn-glycero-3-phosphoethanolamine (18:1(11Z)) + pinolenyl-coa = CoA + phosphatidylethanolamine (18:1(11Z)/18:3(5Z,9Z,12Z))

Names: 1-acylglycerophosphoethanolamine O-acyltransferase (18:1(11Z)/18:3(5Z,12Z,15Z)); R_1AGPEAT18111Z1835Z9Z12Z

Source identifiers: BiGG 1AGPEAT18111Z1835Z9Z12Z, ModelSEED rxn35148
MetaNetX MNXR94703
